Pathway figure: Autophagy in the Pathogenesis of Disease
Paper: Autophagy in the Pathogenesis of Disease. Beth Levine, et al. Cell. ;132(1):27-42. PMC2696814, F1
Text mining of the figure suggests these Homo sapiens genes: ATG13, UVRAG, AMBRA1, ATG10, ATG12, ATG5, ATG7, ATG3

Caption: The cellular events during autophagy follow distinct stages: vesicle nucleation (formation of the isolation membrane/phagophore), vesicle elongation and completion (growth and closure), fusion of the double-membraned autophagosome with the lysosome to form an autolysosome, and lysis of the autophagosome inner membrane and breakdown of its contents inside the autolysosome. This process occurs at a basal level and is regulated by numerous different signaling pathways (see text for references). Shown here are only the regulatory pathways that have been targeted pharmacologically for experimental or clinical purposes. Inhibitors and activators of autophagy are shown in red and green, respectively. At the molecular level, Atg proteins form different complexes that function in distinct stages of autophagy. Shown here are the complexes that have been identified in mammalian cells, with the exception of Atg13 and Atg17 that have only been identified in yeast. The autophagy pathway has numerous proposed physiological functions; shown here are functions revealed by in vivo studies of mice that cannot undergo autophagy (see ).
